NOD2 (nucleotide binding oligomerization domain containing 2)
Homo sapiens, CollecTRI2

Regulator class: candidate transcription cofactor
Content: signed links from curated resources and from text mining of abstracts (ExTRI2); counts in brackets are statements of an increase or a decrease

Activated targets (125):
- NOD1 (nucleotide binding oligomerization domain containing 1): ExTRI2 (2 up, 0 down); PMID 24743821, 15044951
- DEFA6 (defensin alpha 6): ExTRI2 (2 up, 0 down); PMID 19266573, 15479689
- CCL2 (C-C motif chemokine ligand 2): ExTRI2 (6 up, 1 down); PMID 25889406, 21841308, 24932916, 27004566, 21841315, 24766550, 24942515
- ARHGEF28 (Rho guanine nucleotide exchange factor 28): ExTRI2; PMID 21887730
- CCL4 (C-C motif chemokine ligand 4): ExTRI2; PMID 24295830
- IRAK1 (interleukin 1 receptor associated kinase 1): ExTRI2 (3 up, 0 down); PMID 18032608, 22363568
- VEGFA (vascular endothelial growth factor A): ExTRI2 (3 up, 0 down); PMID 22890731, 30594350
- FBXW7 (F-box and WD repeat domain containing 7): ExTRI2; PMID 22363568
- CCL20 (C-C motif chemokine ligand 20): ExTRI2 (4 up, 0 down); PMID 22286692, 30347808
- TLR7 (toll like receptor 7): ExTRI2; PMID 32739871
- OTUD5 (OTU deubiquitinase 5): ExTRI2 (2 up, 0 down); PMID 36171063
- NOTCH1 (notch receptor 1): ExTRI2 (2 up, 0 down); PMID 21156799, 32090976
- PPARG (peroxisome proliferator activated receptor gamma): ExTRI2 (2 up, 0 down); PMID 31953228
- ERBB2 (erb-b2 receptor tyrosine kinase 2): ExTRI2 (2 up, 0 down); PMID 32774132
- SLC15A4 (solute carrier family 15 member 4): ExTRI2; PMID 32094205, 19570976
- ATG16L1 (autophagy related 16 like 1): ExTRI2 (2 up, 0 down); PMID 27335178, 36316517
- CXCL5 (C-X-C motif chemokine ligand 5): ExTRI2; PMID 29568200
- MAP2K7 (mitogen-activated protein kinase kinase 7): ExTRI2; PMID 28137583
- RNASEL (ribonuclease L): ExTRI2; PMID 19853919
- IL24 (interleukin 24): ExTRI2; PMID 29568200
- RUNX2 (RUNX family transcription factor 2): ExTRI2; PMID 28337794
- CASP1 (caspase 1): ExTRI2; PMID 26770186, 18322214
- NFKB1 (nuclear factor kappa B subunit 1): ExTRI2; PMID 19608614
- CD40 (CD40 molecule): ExTRI2; PMID 26980698
- KCNN4 (potassium calcium-activated channel subfamily N member 4): ExTRI2; PMID 20407432
- TRPC6 (transient receptor potential cation channel subfamily C member 6): ExTRI2 (2 up, 0 down); PMID 23856489
- GLP1R (glucagon like peptide 1 receptor): ExTRI2; PMID 32722085
- EGR1 (early growth response 1): ExTRI2; PMID 24098051
- PTGS2 (prostaglandin-endoperoxide synthase 2): ExTRI2 (8 up, 0 down); PMID 29634657, 21156799, 26391398, 21199260, 23868940, 24211871
- IL22 (interleukin 22): ExTRI2 (3 up, 1 down); PMID 28127403, 27206769, 32774333, 28592996
- ISYNA1 (inositol-3-phosphate synthase 1): ExTRI2; PMID 21199260
- IRGM (immunity related GTPase M): ExTRI2; PMID 22531915
- CDH1 (cadherin 1): ExTRI2; PMID 22162005
- ACAP1 (ArfGAP with coiled-coil, ankyrin repeat and PH domains 1): ExTRI2; PMID 17005562
- CD274 (CD274 molecule): ExTRI2 (3 up, 0 down); PMID 19890047, 22397822
- CD101 (CD101 molecule): ExTRI2; PMID 29568200
- IL10 (interleukin 10): ExTRI2 (17 up, 0 down); PMID 19381138, 24781050, 19349988, 21156799, 24722226, 21381154, 26617814, 21886831 and 8 more
- NOS2 (nitric oxide synthase 2): ExTRI2 (6 up, 1 down); PMID 25801769, 29163541, 22752913, 23287275
- IL12B (interleukin 12B): ExTRI2 (4 up, 0 down); PMID 35785036, 23396949, 26391398
- MAPK1 (mitogen-activated protein kinase 1): ExTRI2; PMID 28137583
- HERPUD1 (homocysteine inducible ER protein with ubiquitin like domain 1): ExTRI2; PMID 31619316
- MIR29A (microRNA 29a): ExTRI2; PMID 24054330
- RAB10 (RAB10, member RAS oncogene family): ExTRI2; PMID 28079153
- CSF2 (colony stimulating factor 2): ExTRI2; PMID 31068249
- NDUFA13 (NADH:ubiquinone oxidoreductase subunit A13): ExTRI2; PMID 15753091
- IL17A (interleukin 17A): ExTRI2 (3 up, 1 down); PMID 17967409, 23100559, 32774333, 30150283, 17919942
- IL27 (interleukin 27): ExTRI2; PMID 27259855
- IL6 (interleukin 6): ExTRI2 (14 up, 4 down); PMID 25889406, 34021026, 21665963, 23396949, 24298015, 19635908, 35402314, 17403772 and 9 more
- IL1A (interleukin 1 alpha): ExTRI2; PMID 22967725
- IRF5 (interferon regulatory factor 5): ExTRI2; PMID 22412986
- IL32 (interleukin 32): ExTRI2 (3 up, 1 down); PMID 35402314, 35978933, 27297389
- TNF (tumor necrosis factor): ExTRI2 (27 up, 12 down); PMID 25889406, 31065630, 17705850, 24781050, 19094116, 19273470, 21209364, 15800781 and 28 more
- IFNA1 (interferon alpha 1): ExTRI2; PMID 31068249
- MAP1LC3A (microtubule associated protein 1 light chain 3 alpha): ExTRI2; PMID 27335178
- NCF2 (neutrophil cytosolic factor 2): ExTRI2; PMID 23287275
- CAMP (cathelicidin antimicrobial peptide): ExTRI2; PMID 22531915, 21744420
- REG1B (regenerating family member 1 beta): ExTRI2; PMID 22162005
- MAP3K8 (mitogen-activated protein kinase kinase kinase 8): ExTRI2; PMID 26215868
- IL17C (interleukin 17C): ExTRI2 (7 up, 0 down); PMID 23892590
- XIAP (X-linked inhibitor of apoptosis): ExTRI2 (2 up, 0 down); PMID 23818254, 29425505
- NCF1 (neutrophil cytosolic factor 1): ExTRI2; PMID 23287275
- ITGAM (integrin subunit alpha M): ExTRI2; PMID 20002790
- IRAK3 (interleukin 1 receptor associated kinase 3): ExTRI2 (2 up, 0 down); PMID 18032608, 17558906
- CXCR2 (C-X-C motif chemokine receptor 2): ExTRI2; PMID 22951952
- IRF4 (interferon regulatory factor 4): ExTRI2, SIGNOR (6 up, 0 down); PMID 24670424, 28658623, 36189261
- TRAF6 (TNF receptor associated factor 6): ExTRI2 (3 up, 0 down); PMID 21457942, 28240593, 17562858
- VCAM1 (vascular cell adhesion molecule 1): ExTRI2 (5 up, 0 down); PMID 33245410
- GHR (growth hormone receptor): ExTRI2; PMID 21337672
- MAPK14 (mitogen-activated protein kinase 14): ExTRI2 (4 up, 0 down); PMID 22387394, 27865880, 34978330, 17187069
- CXCL8 (C-X-C motif chemokine ligand 8): ExTRI2 (27 up, 0 down); PMID 34491787, 19273470, 24743821, 15617523, 24099766, 15198989, 23121969, 12671897 and 17 more
- NOX4 (NADPH oxidase 4): ExTRI2; PMID 29634657
- CYBB (cytochrome b-245 beta chain): ExTRI2; PMID 25892960
- CXADR (CXADR cell adhesion molecule): ExTRI2; PMID 28912259
- CXCL10 (C-X-C motif chemokine ligand 10): ExTRI2 (3 up, 0 down); PMID 24591373
- C5 (complement C5): ExTRI2 (2 up, 0 down); PMID 23675299
- HDAC1 (histone deacetylase 1): ExTRI2; PMID 31028123
- TNFSF11 (TNF superfamily member 11): ExTRI2 (6 up, 0 down); PMID 16034140, 24820666, 16465024, 16164210, 28576260
- DMBT1 (deleted in malignant brain tumors 1): ExTRI2; PMID 17548659
- IFNB1 (interferon beta 1): ExTRI2 (4 up, 0 down); PMID 34777348, 24671169, 21108472, 26830977
- CLEC5A (C-type lectin domain containing 5A): ExTRI2; PMID 29568200
- CTSK (cathepsin K): ExTRI2; PMID 25239844
- CXCL3 (C-X-C motif chemokine ligand 3): ExTRI2 (3 up, 1 down); PMID 34491787, 21665963, 22491249, 32807784
- CD200 (CD200 molecule): ExTRI2 (3 up, 0 down); PMID 20833375
- IL23A (interleukin 23 subunit alpha): ExTRI2 (7 up, 1 down); PMID 27563808, 24781050, 30265175, 21245149
- HDC (histidine decarboxylase): ExTRI2 (3 up, 0 down); PMID 19710098
- CD80 (CD80 molecule): ExTRI2; PMID 26980698
- IRF3 (interferon regulatory factor 3): ExTRI2 (2 up, 0 down); PMID 15585867, 19701189
- CD83 (CD83 molecule): ExTRI2; PMID 26980698
- RIPK2 (receptor interacting serine/threonine kinase 2): ExTRI2 (14 up, 1 down); PMID 23806334, 28565874, 30052281, 38064597, 33443037, 30760380, 33400090, 22412986 and 20 more
- IDO1 (indoleamine 2,3-dioxygenase 1): ExTRI2 (3 up, 0 down); PMID 30615126
- HDAC3 (histone deacetylase 3): ExTRI2; PMID 31028123
- TSLP (thymic stromal lymphopoietin): ExTRI2 (2 up, 0 down); PMID 27889082
- WNT5A (Wnt family member 5A): ExTRI2; PMID 22233287
- TREM1 (triggering receptor expressed on myeloid cells 1): ExTRI2; PMID 20811938
- TNFSF10 (TNF superfamily member 10): ExTRI2; PMID 16762619
- PGLYRP1 (peptidoglycan recognition protein 1): ExTRI2 (2 up, 0 down); PMID 15839897, 18573991
- PADI1 (peptidyl arginine deiminase 1): ExTRI2; PMID 31619316
- LYZ (lysozyme): ExTRI2; PMID 29568200
- ITGB2 (integrin subunit beta 2): ExTRI2; PMID 29568200
- CEACAM1 (CEA cell adhesion molecule 1): ExTRI2; PMID 30295747
- MAPK8 (mitogen-activated protein kinase 8): ExTRI2; PMID 17187069
- CRP (C-reactive protein): ExTRI2; PMID 16239840
- ANG (angiogenin): ExTRI2; PMID 36266398
- ARHGEF2 (Rho/Rac guanine nucleotide exchange factor 2): ExTRI2; PMID 21887730
- MUC2 (mucin 2, oligomeric mucus/gel-forming): ExTRI2; PMID 26527214
- CSF3 (colony stimulating factor 3): ExTRI2; PMID 31068249
- IL1B (interleukin 1 beta): ExTRI2 (33 up, 2 down); PMID 22114704, 18322214, 25659087, 36120185, 18773284, 18157816, 15198989, 31478196 and 21 more
- SOCS3 (suppressor of cytokine signaling 3): ExTRI2 (5 up, 1 down); PMID 21088051, 26391398, 23019338, 25567680
- DEFB4B (defensin beta 4B): ExTRI2 (3 up, 0 down); PMID 24625812, 18573991
- RAC1 (Rac family small GTPase 1): ExTRI2; PMID 18684957
- NUP62 (nucleoporin 62): ExTRI2; PMID 33670592
- STAT3 (signal transducer and activator of transcription 3): ExTRI2; PMID 19608614
- P2RY12 (purinergic receptor P2Y12): ExTRI2 (4 up, 0 down); PMID 34748820
- PTK2B (protein tyrosine kinase 2 beta): ExTRI2; PMID 26990648
- HSPA5 (heat shock protein family A (Hsp70) member 5): ExTRI2; PMID 31619316
- PAGR1 (PAXIP1 associated glutamate rich protein 1): ExTRI2; PMID 37415984
- CCL5 (C-C motif chemokine ligand 5): ExTRI2 (3 up, 0 down); PMID 17705131, 19121387
- MMP9 (matrix metallopeptidase 9): ExTRI2 (7 up, 1 down); PMID 25183734, 26391398, 25840495, 25239844, 24356239
- CXCL9 (C-X-C motif chemokine ligand 9): ExTRI2 (3 up, 0 down); PMID 24591373
- DEFB4A (defensin beta 4A): ExTRI2 (13 up, 0 down); PMID 16319062, 26000293, 19948723, 26990648, 25467233, 21744420, 26893616
- PADI4 (peptidyl arginine deiminase 4): ExTRI2; PMID 30940608
- DEFA5 (defensin alpha 5): ExTRI2 (2 up, 0 down); PMID 19266573, 15479689
- IGF1 (insulin like growth factor 1): ExTRI2 (2 up, 0 down); PMID 21337672, 36821686
- EDN1 (endothelin 1): ExTRI2 (5 up, 0 down); PMID 33245410
- ACP5 (acid phosphatase 5, tartrate resistant): ExTRI2; PMID 28079153

Repressed targets (41):
- AKT1 (AKT serine/threonine kinase 1): ExTRI2; PMID 25029544
- ALB (albumin): ExTRI2; PMID 16239840
- ALDH1A2 (aldehyde dehydrogenase 1 family member A2): ExTRI2; PMID 21381154
- ARG1 (arginase 1): ExTRI2; PMID 33555306
- ATF3 (activating transcription factor 3): ExTRI2 (2 up, 1 down); PMID 22003189, 24100018
- ATF6 (activating transcription factor 6): ExTRI2; PMID 32167239
- BAK1 (BCL2 antagonist/killer 1): ExTRI2 (0 up, 2 down); PMID 31619316
- BAX (BCL2 associated X, apoptosis regulator): ExTRI2 (0 up, 2 down); PMID 31619316
- BMP4 (bone morphogenetic protein 4): ExTRI2; PMID 34610317
- C5AR2 (complement C5a receptor 2): ExTRI2 (0 up, 2 down); PMID 24634797
- CASP3 (caspase 3): ExTRI2 (0 up, 2 down); PMID 31619316
- CD55 (CD55 molecule (Cromer blood group)): ExTRI2 (0 up, 3 down); PMID 23675299
- CD86 (CD86 molecule): ExTRI2 (1 up, 3 down); PMID 18069758, 26980698
- CLEC7A (C-type lectin domain containing 7A): ExTRI2; PMID 33431850
- DDIT3 (DNA damage inducible transcript 3): ExTRI2 (0 up, 5 down); PMID 32167239
- DIABLO (diablo IAP-binding mitochondrial protein): ExTRI2; PMID 20580721
- FOXP3 (forkhead box P3): ExTRI2; PMID 34186435
- HIF1A (hypoxia inducible factor 1 subunit alpha): ExTRI2 (0 up, 2 down); PMID 29560100, 31379806, 27014752
- HSPA4 (heat shock protein family A (Hsp70) member 4): ExTRI2; PMID 16257953
- ICAM1 (intercellular adhesion molecule 1): ExTRI2 (2 up, 2 down); PMID 33923123, 23688098
- IFNG (interferon gamma): ExTRI2 (3 up, 4 down); PMID 28506689, 19098321, 31537240, 25141224, 18227809, 25817335, 30041769
- IL18 (interleukin 18): ExTRI2 (0 up, 3 down); PMID 16306764, 23525089, 28752081, 28127403
- IL1R1 (interleukin 1 receptor type 1): ExTRI2; PMID 20854823
- MCAM (melanoma cell adhesion molecule): ExTRI2; PMID 27014752
- NFKBIA (NFKB inhibitor alpha): ExTRI2 (1 up, 1 down); PMID 19273470, 34978330, 17593226
- NLRP3 (NLR family pyrin domain containing 3): ExTRI2 (2 up, 2 down); PMID 34978330, 28912259, 26744177, 23818043
- NPHS1 (NPHS1 adhesion molecule, nephrin): ExTRI2 (0 up, 3 down); PMID 23594678, 23856489
- OLFM4 (olfactomedin 4): ExTRI2; PMID 20534456
- PDGFB (platelet derived growth factor subunit B): ExTRI2; PMID 33923123
- PLA2G10 (phospholipase A2 group X): ExTRI2; PMID 15479689
- PRL (prolactin): ExTRI2 (0 up, 4 down); PMID 24560660
- PTGS1 (prostaglandin-endoperoxide synthase 1): ExTRI2; PMID 23868940
- PYCARD (PYD and CARD domain containing): ExTRI2; PMID 28912259
- REL (REL proto-oncogene, NF-kB subunit): ExTRI2 (2 up, 2 down); PMID 15220916, 27563808
- SLC6A4 (solute carrier family 6 member 4): ExTRI2 (0 up, 2 down); PMID 29913461
- TAC1 (tachykinin precursor 1): ExTRI2 (1 up, 1 down); PMID 36847442
- TIPE2 (TNF alpha induced protein 8 like 2): ExTRI2; PMID 25877863
- TLR2 (toll like receptor 2): ExTRI2 (1 up, 3 down); PMID 30760380, 19837677, 17915219, 20949035
- TLR4 (toll like receptor 4): ExTRI2 (0 up, 7 down); PMID 20580721, 19837677, 21199260, 23455702, 23958879, 21248635
- TNFRSF1B (TNF receptor superfamily member 1B): ExTRI2; PMID 15842589
- TXN (thioredoxin): ExTRI2; PMID 34978330

Targets with no sign in the literature, given a positive sign by the database's default rules (18):
- CD14 (CD14 molecule): ExTRI2; PMID 12940436
- CD79A (CD79a molecule): ExTRI2; PMID 16952484
- DLG5 (discs large MAGUK scaffold protein 5): ExTRI2; PMID 16944184
- GALNT2 (polypeptide N-acetylgalactosaminyltransferase 2): ExTRI2; PMID 21699783
- IFRD1 (interferon related developmental regulator 1): ExTRI2; PMID 31352002
- KAT5 (lysine acetyltransferase 5): ExTRI2; PMID 21699783
- LAMTOR1 (late endosomal/lysosomal adaptor, MAPK and MTOR activator 1): ExTRI2; PMID 31379806
- MIR200A (microRNA 200a): ExTRI2; PMID 32353008
- MPO (myeloperoxidase): ExTRI2; PMID 30940608
- MYLK (myosin light chain kinase): ExTRI2; PMID 28520587
- NR4A2 (nuclear receptor subfamily 4 group A member 2): ExTRI2; PMID 25408954
- NR4A3 (nuclear receptor subfamily 4 group A member 3): ExTRI2; PMID 25408954
- NUMB (NUMB endocytic adaptor protein): ExTRI2; PMID 24092752
- PPP2R5E (protein phosphatase 2 regulatory subunit B'epsilon): ExTRI2; PMID 21699783
- SLC15A1 (solute carrier family 15 member 1): ExTRI2; PMID 21762661
- SLC15A3 (solute carrier family 15 member 3): ExTRI2; PMID 32094205
- TBK1 (TANK binding kinase 1): ExTRI2; PMID 25917637
- TLE1 (TLE family member 1, transcriptional corepressor): ExTRI2; PMID 21699783
